Ortholog: bifunctional protein TilS/HprT
KEGG ortholog K15780
Symbol: tilS-hprT
EC: 6.3.4.19, 2.4.2.8

## Reactions catalysed
- IMP + Diphosphate <=> Hypoxanthine + 5-Phospho-alpha-D-ribose 1-diphosphate (R01132)
- GMP + Diphosphate <=> Guanine + 5-Phospho-alpha-D-ribose 1-diphosphate (R01229)
- Xanthosine 5'-phosphate + Diphosphate <=> Xanthine + 5-Phospho-alpha-D-ribose 1-diphosphate (R02142)

## Pathways
- Purine metabolism (map00230)
- Metabolic pathways (map01100)
- Biosynthesis of secondary metabolites (map01110)
- Nucleotide metabolism (map01232)

## Functional classification
- KEGG Orthology (KO) > Brite Hierarchies > Protein families: genetic information processing > Transfer RNA biogenesis
- Enzymes > 2. Transferases > 2.4  Glycosyltransferases > 2.4.2  Pentosyltransferases > 2.4.2.8  hypoxanthine phosphoribosyltransferase
- Enzymes > 6. Ligases > 6.3  Forming carbon-nitrogen bonds > 6.3.4  Other carbon-nitrogen ligases > 6.3.4.19  tRNAIle-lysidine synthase
- Transfer RNA biogenesis > Prokaryotic type > tRNA modification factors > Other tRNA modification factors

## Cross-references
- COG: COG0037 COG0634
- GO: 0032267 0004422 0052657
